Organism: Cupriavidus necator (strain ATCC 17699 / DSM 428 / KCTC 22496 / NCIMB 10442 / H16 / Stanier 337) (Ralstonia eutropha)

Member: S-adenosylmethionine:tRNA ribosyltransferase-isomerase, gene queA (H16_A3112), UniProt Q0K734, EC 2.4.99.17
  7-aminomethyl-7-carbaguanosine(34) in tRNA + S-adenosyl-L-methionine = epoxyqueuosine(34) in tRNA + adenine + L-methionine + 2 H(+) [RHEA:32155]
  Location: Cytoplasm
  Function: Transfers and isomerizes the ribose moiety from AdoMet to the 7-aminomethyl group of 7-deazaguanine (preQ1-tRNA) to give epoxyqueuosine (oQ-tRNA).
  Evidence for the pathway: by sequence model
Member: NADPH-dependent 7-cyano-7-deazaguanine reductase, gene queF (H16_A0426), UniProt Q0KEJ5, EC 1.7.1.13
  7-aminomethyl-7-carbaguanine + 2 NADP(+) = 7-cyano-7-carbaguanine + 2 NADPH + 3 H(+) [RHEA:13409]
  Location: Cytoplasm
  Evidence for the pathway: by sequence model
Member: Queuine tRNA-ribosyltransferase, gene tgt (H16_A3113), UniProt Q0K733, EC 2.4.2.29
  7-aminomethyl-7-carbaguanine + guanosine(34) in tRNA = 7-aminomethyl-7-carbaguanosine(34) in tRNA + guanine [RHEA:24104]
  Cofactors: Zn(2+)
  Evidence for the pathway: by sequence model

Pathway: tRNA-queuosine biosynthesis (trna modification) in Cupriavidus necator (strain ATCC 17699 / DSM 428 / KCTC 22496 / NCIMB 10442 / H16 / Stanier 337) (Ralstonia eutropha).
